# D-cysteine sulfide-lyase (deaminating; pyruvate-forming)
KEGG reaction R01874

## Equation
D-Cysteine + H2O <=> Hydrogen sulfide + Ammonia + Pyruvate

## Compounds
* H2O (C00001, H2O)
* Ammonia (C00014, NH3)
* Pyruvate (C00022, C3H4O3)
* Hydrogen sulfide (C00283, H2S)
* D-Cysteine (C00793, C3H7NO2S)

## Substrate-product pairs
* Pyruvate / D-Cysteine (RC00382)

## Pathways
* Cysteine and methionine metabolism (map00270)
* D-Amino acid metabolism (map00470)
* Metabolic pathways (map01100)

## Enzymes
* D-cysteine desulfhydrase (EC 4.4.1.15)

## Orthologs
* D-cysteine desulfhydrase (dcyD, K05396): Arabidopsis D-CDES, AT3G26115; E. coli dcyD

## Cross-references
* RHEA: 11271
